Cilastatin
Sus scrofa, Comparative Toxicogenomics Database, MeSH D015377

Interactions in context:
- Cilastatin inhibits the reaction [Cisplatin results in increased activity of CASP3 protein] (PMID 20435919)
- Cilastatin inhibits the reaction [Cisplatin results in increased activity of CASP8 protein] (PMID 20435919)
- Cilastatin inhibits the reaction [Cisplatin affects the localization of FASLG protein] (PMID 20435919)

Effects on cell and tissue processes:
- Cilastatin inhibits the reaction [Cisplatin results in increased apoptotic process], in Kidney Tubules, Cells, Cultured (PMID 20435919)
- Cilastatin inhibits the reaction [Cisplatin results in decreased cell population proliferation], in Kidney Tubules, Cells, Cultured (PMID 20435919)
- Cilastatin inhibits the reaction [Cisplatin results in increased regulation of mitochondrial membrane potential], in Kidney Tubules, Cells, Cultured (PMID 20435919)
